Reaction: NADH + H+ + 2-Oxohexanoate <-> NAD+ + 2-Hydroxyhexanoate (SABIO-RK)

Geobacillus stearothermophilus: L-lactate dehydrogenase (EC 1.1.1.27), ldh (P00344). Source: Improved specificity toward substrates with positively charged side chains by site-directed mutagenesis of the L-lactate dehydrogenase of Bacillus stearothermophilus (PMID 7703235).
  - H+ + 2-Oxohexanoate + NADH => NAD+ + 2-Hydroxyhexanoate; concentration(2-Oxohexanoate) 0.00094 to 0.0235 M, kcat 23 ± 1 s^-1, Km(2-Oxohexanoate) 0.0047 ± 0.0001 M, concentration(NADH) 0.0002 M, kcat/Km(2-Oxohexanoate) 4900 M^-1 s^-1
  - NADH + 2-Oxohexanoate + H+ => NAD+ + 2-Hydroxyhexanoate; kcat/Km(2-Oxohexanoate) 5300 M^-1 s^-1, concentration(2-Oxohexanoate) 0.0006 to 0.015 M, concentration(NADH) 0.0002 M, Km(2-Oxohexanoate) 0.003 ± 0.0003 M, kcat 16 ± 1 s^-1
Lactobacillus confusus: With NAD(+) or NADP(+) as acceptor (EC 1.1.1), P14295. Source: Modified substrate specificity of L-hydroxyisocaproate dehydrogenase derived from structure-based protein engineering (PMID 9153075).
  - NADH + H+ + 2-Oxohexanoate => NAD+ + 2-Hydroxyhexanoate; rate law Michaelis-Menten; pH 7, 30 °C; kcat/Km(2-Oxohexanoate) 3.27e+09 M^-1 s^-1, concentration(2-Oxohexanoate) 2e-06 to 0.02 M, kcat 3.6e+05 s^-1, concentration(NADH) 0.00024 M
  - H+ + 2-Oxohexanoate + NADH => NAD+ + 2-Hydroxyhexanoate
  - 2-Oxohexanoate + H+ + NADH => NAD+ + 2-Hydroxyhexanoate
  - NADH + 2-Oxohexanoate + H+ => 2-Hydroxyhexanoate + NAD+
  - 2-Oxohexanoate + NADH + H+ => NAD+ + 2-Hydroxyhexanoate
  - H+ + NADH + 2-Oxohexanoate => NAD+ + 2-Hydroxyhexanoate
  - H+ + 2-Oxohexanoate + NADH => 2-Hydroxyhexanoate + NAD+
  - NADH + H+ + 2-Oxohexanoate => 2-Hydroxyhexanoate + NAD+
  - NADH + H+ + 2-Oxohexanoate => NAD+ + 2-Hydroxyhexanoate